TPMT: innate immunity interactions
Curated in InnateDB. Organism: Homo sapiens.

RELA interacts with TPMT (physical association; TPMT dna). chromatin immunoprecipitation assay, lymphoma cell line, PMID 12208876